Compound: 4-Hydroxy-2,2'-bipyrrole-5-carbaldehyde
KEGG compound C21569

Properties:
* Formula: C9H8N2O2
* Exact mass: 176.0586
* Mol weight: 176.17

Reactions:
* 4-Hydroxy-2,2'-bipyrrole-5-methanol + NADP+ <=> 4-Hydroxy-2,2'-bipyrrole-5-carbaldehyde + NADPH + H+ (R11668)
* 4-Hydroxy-2,2'-bipyrrole-5-methanol + NAD+ <=> 4-Hydroxy-2,2'-bipyrrole-5-carbaldehyde + NADH + H+ (R11669)
* 4-Hydroxy-2,2'-bipyrrole-5-carbaldehyde + S-Adenosyl-L-methionine <=> 4-Methoxy-2,2'-bipyrrole-5-carbaldehyde + S-Adenosyl-L-homocysteine (R11670, EC 2.1.1.-)

Pathways:
* Prodigiosin biosynthesis (map00333)
* Metabolic pathways (map01100)
* Biosynthesis of secondary metabolites (map01110)

Modules:
* Prodigiosin biosynthesis, L-proline => prodigiosin (M00837)
* Undecylprodigiosin biosynthesis, L-proline => undecylprodigiosin (M00838)

Cross-references:
* PubChem: 340076550
